# phenylacetaldehyde synthase
KEGG ortholog K22328
Symbol: PAAS
EC: 4.1.1.109

Reactions catalysed:
- L-Phenylalanine + Oxygen + H2O <=> Phenylacetaldehyde + CO2 + Ammonia + Hydrogen peroxide (R11918)

Pathways:
- Phenylalanine metabolism (map00360)
- Metabolic pathways (map01100)

Functional classification:
- Enzymes > 4. Lyases > 4.1  Carbon-carbon lyases > 4.1.1  Carboxy-lyases > 4.1.1.109  phenylacetaldehyde synthase

Cross-references:
- GO: 1990055

References:
- Kaminaga Y et al. Plant phenylacetaldehyde synthase is a bifunctional homotetrameric enzyme that catalyzes phenylalanine decarboxylation and oxidation. J Biol Chem 281:23357-66 (2006) doi:10.1074/jbc.M602708200
